Organism: Homo sapiens

Complexes listed under this subunit:
1. [this subunit] x2 [PDB; PDB:7q3o, PDB:5lux]

Subunit: CDX1